Mir223 (MGI:MGI:2684360)
GO-CAM causal activity model. Organism: Mus musculus.

Annotated activities:
- Mir223 acts causally upstream of or within positive regulation of cell proliferation in bone marrow [PMID 18278031]
- Mir223 acts causally upstream of or within regulation of gene expression [PMID 18791161]
- Mir223 acts causally upstream of or within positive regulation of granulocyte differentiation (occurs in bone marrow) [PMID 18278031]
- Mir223 acts causally upstream of or within response to oxygen levels [PMID 18723672]
- Mir223 acts causally upstream of or within cellular response to leukemia inhibitory factor [PMID 20439489]
- Mir223 acts causally upstream of or within cellular response to estrogen stimulus [PMID 18791161]
- Mir223 acts causally upstream of or within cellular response to lipopolysaccharide [PMID 18791161]
- Mir223 acts causally upstream of or within cellular response to decreased oxygen levels [PMID 19147652]
- Mir223 acts causally upstream of or within miRNA-mediated post-transcriptional gene silencing (input Mef2c) [PMID 18278031]
- Mir223 acts causally upstream of or within response to bacterium [PMID 24205035]